Relations of Homo sapiens SLC26A2 in Recon X, through Pathway Commons
These relations were computed from reaction records, so a cited paper may support only one of the underlying steps.

SLC26A2 catalyses a step that follows the step catalysed by CA1 [PMID 7574487, 11101628, 11172051, 11676494, 12759755, 14600151]; CA12 [PMID 7574487, 11101628, 11172051, 11676494, 12759755, 14600151]; CA13 [PMID 7574487, 11101628, 11172051, 11676494, 12759755, 14600151]; CA2 [PMID 7574487, 11101628, 11172051, 11676494, 12759755, 14600151]; CA3 [PMID 7574487, 11101628, 11172051, 11676494, 12759755, 14600151]; CA4 [PMID 7574487, 11101628, 11172051, 11676494, 12759755, 14600151]; CA7 [PMID 7574487, 11101628, 11172051, 11676494, 12759755, 14600151]; CA9 [PMID 7574487, 11101628, 11172051, 11676494, 12759755, 14600151]; RRM1 [PMID 12759755, 14722772]; RRM2 [PMID 12759755, 14722772]; RRM2B [PMID 12759755, 14722772]; SLC11A2 [PMID 11076394, 11076396, 12759755, 14579113]; SLC13A3 [PMID 11076394, 11076396, 12759755, 14579113]; SLC13A4 [PMID 10535998, 12759755, 15607730]; SLC4A1 [PMID 11302728, 12027221, 12759755, 14722772]; SLC4A10 [PMID 12759755, 14722772]; SLC4A2 [PMID 11302728, 12027221, 12759755, 14722772]; SLC4A7 [PMID 10993873, 11875267, 12759755, 14722772]; SLC4A8 [PMID 12759755, 14722772]; SLC4A9 [PMID 11302728, 12027221, 12759755, 14722772]; SLC7A9 [PMID 11076394, 11076396, 12759755, 14579113]; SLCO1A2 [PMID 8787677, 9007731, 9334206, 12507753, 12759755]; SLCO1B1 [PMID 9007731, 9334206, 10358072, 12507753, 12759755]; SLCO1C1 [PMID 9007731, 9334206, 12507753, 12759755]; SLCO2A1 [PMID 8787677, 9334206, 12507753, 12759755].
SLC26A2 catalyses a step that follows the step catalysed by SLCO2B1 [PMID 9007731, 9334206, 12507753, 12759755]; SLCO3A1 [PMID 8787677, 9007731, 9334206, 12507753, 12759755]; SLCO4A1 [PMID 8787677, 9007731, 9334206, 12507753, 12759755].
SLC26A2 catalyses a step that precedes the step catalysed by PAPSS1 [PMID 7923357, 9576487, 9668121, 9771708, 11931637, 12713736 and 3 more]; PAPSS2 [PMID 7923357, 9576487, 9668121, 9714015, 9771708, 11931637 and 5 more]; RRM1 [PMID 12759755, 14722772]; RRM2 [PMID 12759755, 14722772]; RRM2B [PMID 12759755, 14722772]; SLC11A2 [PMID 11076394, 11076396, 12759755, 14579113]; SLC13A3 [PMID 11076394, 11076396, 12759755, 14579113]; SLC13A4 [PMID 10535998, 12759755, 15607730]; SLC25A10 [PMID 4441366, 12759755, 14598172]; SLC4A1 [PMID 11302728, 12027221, 12759755, 14722772]; SLC4A10 [PMID 12759755, 14722772]; SLC4A2 [PMID 11302728, 12027221, 12759755, 14722772]; SLC4A7 [PMID 10993873, 11875267, 12759755, 14722772]; SLC4A8 [PMID 12759755, 14722772]; SLC4A9 [PMID 11302728, 12027221, 12759755, 14722772]; SLC7A9 [PMID 11076394, 11076396, 12759755, 14579113]; SLCO1A2 [PMID 8787677, 9007731, 9334206, 12507753, 12759755]; SLCO1B1 [PMID 9007731, 9334206, 10358072, 12507753, 12759755]; SLCO1C1 [PMID 9007731, 9334206, 12507753, 12759755]; SLCO2A1 [PMID 8787677, 9334206, 12507753, 12759755]; SLCO2B1 [PMID 9007731, 9334206, 12507753, 12759755]; SLCO3A1 [PMID 8787677, 9007731, 9334206, 12507753, 12759755]; SLCO4A1 [PMID 8787677, 9007731, 9334206, 12507753, 12759755]; STS [PMID 1606923, 2969800, 10049998, 11886493, 12759755]; UROD [PMID 4424886, 4441366, 5099217, 8329439, 10585886, 12759755 and 1 more].
SLC26A2 controls transport of the chemical hydrogencarbonate [PMID 12759755]; oxalate(2-) [PMID 12759755]; sulfate [PMID 7923357, 12713736, 12759755, 23506885].